Reaction: AH2 + progesterone + O2 = A + testosterone acetate + H2O
Not balanced or not checked.
Compounds:
- AH2 (MNXM1105763; chebi:17499), H4*, charge 0, SMILES [H][*]([H])([H])[H]
- progesterone (MNXM730474; chebi:17026), C21H30O2, charge 0, SMILES CC(=O)[C@H]1CC[C@H]2[C@@H]3CCC4=CC(=O)CC[C@]4(C)[C@H]3CC[C@]12C
- O2 (MNXM735438; chebi:15379), O2, charge 0, SMILES O=O
- A (MNXM35; chebi:13193), H4*, charge 0, SMILES [H][*]([H])([H])[H]
- testosterone acetate (MNXM732788; chebi:16524), C21H30O3, charge 0, SMILES CC(=O)O[C@H]1CC[C@H]2[C@@H]3CCC4=CC(=O)CC[C@]4(C)[C@H]3CC[C@]12C
- H2O (WATER; mnx:WATER), H2O, charge 0, SMILES [H]O[H]

The same reaction in each source database:
- Rhea: progesterone + AH2 + O2 = testosterone acetate + A + H2O

Names: progesterone monooxygenase
EC numbers: 1.14.99.4 (progesterone monooxygenase)
Source identifiers: Rhea 11984
MetaNetX MNXR189362
